Relations of Homo sapiens PCDHA9 in Comparative Toxicogenomics Database, through Pathway Commons
Gene-to-gene relations here were derived automatically, often by joining two papers through a shared chemical. They need not mean that one gene acts on the other.

PCDHA9 is affected by CGP 52608 [PMID 28238834]; aflatoxin B1 [PMID 27153756]; antimycin A [PMID 33512557]; azoxystrobin [PMID 33512557]; benzo[a]pyrene [PMID 27901495]; butanal [PMID 30002397]; deguelin [PMID 33512557]; heptanal [PMID 30002397]; hexanal [PMID 30002397]; nonanal [PMID 30002397]; octanal [PMID 30002397]; pentanal [PMID 30002397]; picoxystrobin [PMID 33512557]; propanal [PMID 30002397]; pyrimidifen [PMID 33512557]; rotenone [PMID 33512557]; sodium arsenite [PMID 28589171]; tebufenpyrad [PMID 33512557]; thimerosal [PMID 27188386]; trichostatin A [PMID 24935251].
PCDHA9 is in a complex with RORA.